MNXR143794: RXN-10976.c

Reaction: 3-diphospho-1D-myo-inositol 1,2,4,5,6-pentakisphosphate + 2 H(+) + phosphate = 3,5-bis(diphospho)-1D-myo-inositol 1,2,4,6-tetrakisphosphate + H2O
Mass and charge balanced.
Compounds:
- 3-diphospho-1D-myo-inositol 1,2,4,5,6-pentakisphosphate (MNXM1371916; chebi:140374), C6H6O27P7, charge -13, SMILES O=P([O-])([O-])O[C@@H]1[C@@H](OP(=O)([O-])[O-])[C@H](OP(=O)([O-])[O-])[C@@H](OP(=O)([O-])OP(=O)([O-])[O-])[C@@H](OP(=O)([O-])[O-])[C@H]1OP(=O)([O-])[O-]
- H(+) (MNXM1; mnx:PROTON), H, charge 1, SMILES [H+]
- phosphate (MNXM9; chebi:43474), HO4P, charge -2, SMILES [H]OP(=O)([O-])[O-]
- 3,5-bis(diphospho)-1D-myo-inositol 1,2,4,6-tetrakisphosphate (MNXM8094; chebi:140372), C6H7O30P8, charge -13, SMILES O=P([O-])([O-])O[C@H]1[C@H](OP(=O)([O-])[O-])[C@@H](OP(=O)([O-])OP(=O)([O-])[O-])[C@H](OP(=O)([O-])[O-])[C@@H](OP(=O)([O-])OP(=O)([O-])O)[C@H]1OP(=O)([O-])[O-]
- H2O (WATER; mnx:WATER), H2O, charge 0, SMILES [H]O[H]
EC numbers: 3.6.1.52 (diphosphoinositol-polyphosphate diphosphatase)

The same reaction in each source database:
- MetaCyc RXN-10976: 3,5-bisdiphosphoinositol-1D-myo-inositol 2,3,4,6-tetrakisphosphate + H2O = 1D-myo-inositol 3-diphosphate 1,2,4,5,6-pentakisphosphate + phosphate
- Rhea 56312: 3,5-bis(diphospho)-1D-myo-inositol 1,2,4,6-tetrakisphosphate + H2O = 3-diphospho-1D-myo-inositol 1,2,4,5,6-pentakisphosphate + phosphate + 2 H(+)
- ModelSEED rxn21276 (RXN-10976.c): H2O + 3,5-bisdiphosphoinositol-1D-myo-inositol (2,3,4,6)tetrakisphosphate = Phosphate + H+ + 3-PP-InsP5
